bisphenol A (part 17 of 39)
Homo sapiens, Comparative Toxicogenomics Database, MeSH C006780

- [[ginger extract results in increased abundance of Oils, Volatile] which co-treated with bisphenol A] affects the expression of HERC4 protein (PMID 33376534)
- [INS protein co-treated with Dexamethasone co-treated with 1-Methyl-3-isobutylxanthine co-treated with Indomethacin co-treated with bisphenol A] results in decreased expression of HERC4 mRNA (PMID 28628672)
- [INS protein co-treated with Dexamethasone co-treated with 1-Methyl-3-isobutylxanthine co-treated with Indomethacin co-treated with bisphenol A] results in increased expression of HEXA mRNA (PMID 28628672)
- Phytochemicals inhibits the reaction [bisphenol A results in increased expression of HEXB protein] (PMID 20499049)
- [INS protein co-treated with Dexamethasone co-treated with 1-Methyl-3-isobutylxanthine co-treated with Indomethacin co-treated with bisphenol A] results in increased expression of HFE mRNA (PMID 28628672)
- [bisphenol A co-treated with Fulvestrant] results in increased methylation of HFM1 gene (PMID 31601247)
- [bisphenol A co-treated with Fulvestrant] results in decreased methylation of HHAT gene (PMID 31601247)
- [bisphenol A co-treated with Fulvestrant] results in increased methylation of HIBADH gene (PMID 31601247)
- 4-(6-bromo-1,3-benzodioxol-5-yl)-3a,4,5,9b-3H-cyclopenta(c)quinoline inhibits the reaction [bisphenol A results in increased expression of HIF1A protein] (PMID 28964603)
- [bisphenol A co-treated with 1,3-bis(4-hydroxyphenyl)-4-methyl-5-(4-(2-piperidinylethoxy)phenol)-1H-pyrazole] results in decreased expression of HIF1A mRNA (PMID 37080528)
- bisphenol A inhibits the reaction [Cobalt results in decreased ubiquitination of and results in decreased degradation of HIF1A protein] (PMID 15147973)
- [INS protein co-treated with Dexamethasone co-treated with 1-Methyl-3-isobutylxanthine co-treated with Indomethacin co-treated with bisphenol A] results in increased expression of HIF3A mRNA (PMID 28628672)
- [bisphenol A co-treated with Fulvestrant] results in decreased methylation of HINFP gene (PMID 31601247)
- [INS protein co-treated with Dexamethasone co-treated with 1-Methyl-3-isobutylxanthine co-treated with Indomethacin co-treated with bisphenol A] results in increased expression of HINFP mRNA (PMID 28628672)
- [bisphenol A co-treated with Fulvestrant] results in increased methylation of HIP1 gene (PMID 31601247)
- [INS protein co-treated with Dexamethasone co-treated with 1-Methyl-3-isobutylxanthine co-treated with Indomethacin co-treated with bisphenol A] results in decreased expression of HIP1R mRNA (PMID 28628672)
- [bisphenol A co-treated with Fulvestrant] results in increased methylation of HIPK1 gene (PMID 31601247)
- [INS protein co-treated with Dexamethasone co-treated with 1-Methyl-3-isobutylxanthine co-treated with Indomethacin co-treated with bisphenol A] results in decreased expression of HIPK2 mRNA (PMID 28628672)
- [bisphenol A co-treated with Fulvestrant] results in increased methylation of HIRA gene (PMID 31601247)
- [INS protein co-treated with Dexamethasone co-treated with 1-Methyl-3-isobutylxanthine co-treated with Indomethacin co-treated with bisphenol A] results in decreased expression of HIRA mRNA (PMID 28628672)
- [INS protein co-treated with Dexamethasone co-treated with 1-Methyl-3-isobutylxanthine co-treated with Indomethacin co-treated with bisphenol A] results in increased expression of HIRIP3 mRNA (PMID 28628672)
- [bisphenol A co-treated with Fulvestrant] affects the methylation of HIVEP1 gene (PMID 31601247)
- [INS protein co-treated with Dexamethasone co-treated with 1-Methyl-3-isobutylxanthine co-treated with Indomethacin co-treated with bisphenol A] results in decreased expression of HK2 mRNA (PMID 28628672)
- [naringenin co-treated with bisphenol A] results in increased expression of HK2 mRNA (PMID 36235125)
- [naringenin metabolite co-treated with bisphenol A] results in increased expression of HK2 mRNA (PMID 36235125)
- [bisphenol A co-treated with Fulvestrant] results in increased methylation of HLA-DMA gene (PMID 31601247)
- [bisphenol A co-treated with Fulvestrant] results in increased methylation of HLA-DOA gene (PMID 31601247)
- [bisphenol A co-treated with Fulvestrant] results in decreased methylation of HLA-DPA1 gene (PMID 31601247)
- [bisphenol A co-treated with Fulvestrant] results in increased methylation of HLA-DPB2 gene (PMID 31601247)
- [bisphenol A co-treated with Fulvestrant] results in decreased methylation of HLA-DQB1 gene (PMID 31601247)
- [bisphenol A co-treated with Fulvestrant] results in decreased methylation of HLA-DQB2 gene (PMID 31601247)
- [bisphenol A co-treated with Fulvestrant] results in increased methylation of HLA-DRB1 gene (PMID 31601247)
- [bisphenol A co-treated with Fulvestrant] results in increased methylation of HLA-F gene (PMID 31601247)
- [bisphenol A co-treated with Fulvestrant] results in decreased methylation of HLA-G gene (PMID 31601247)
- [bisphenol A co-treated with Fulvestrant] results in decreased methylation of HLF gene (PMID 31601247)
- [INS protein co-treated with Dexamethasone co-treated with 1-Methyl-3-isobutylxanthine co-treated with Indomethacin co-treated with bisphenol A] results in increased expression of HLX mRNA (PMID 28628672)
- [bisphenol A co-treated with Fulvestrant] results in increased methylation of HM13-AS1 gene (PMID 31601247)
- [bisphenol A co-treated with Fulvestrant] results in decreased methylation of HMG20A gene (PMID 31601247)
- [INS protein co-treated with Dexamethasone co-treated with 1-Methyl-3-isobutylxanthine co-treated with Indomethacin co-treated with bisphenol A] results in decreased expression of HMGA1 mRNA (PMID 28628672)
- [INS protein co-treated with Dexamethasone co-treated with 1-Methyl-3-isobutylxanthine co-treated with Indomethacin co-treated with bisphenol A] results in decreased expression of HMGA2 mRNA (PMID 28628672)
- bisphenol A results in increased expression of and results in increased activity of HMGCR protein (PMID 31270304)
- SREBF2 protein affects the reaction [bisphenol A results in increased expression of and results in increased activity of HMGCR protein] (PMID 31270304)
- [[ginger extract results in increased abundance of Oils, Volatile] which co-treated with bisphenol A] affects the expression of HMGN1 protein (PMID 33376534)
- [bisphenol A co-treated with Fulvestrant] results in increased methylation of HMGN5 gene (PMID 31601247)
- [bisphenol A co-treated with Fulvestrant] results in increased methylation of HMGXB3 gene (PMID 31601247)
- 6-chloro-2,3,4,9-tetrahydro-1H-carbazole-1-carboxamide inhibits the reaction [Melatonin inhibits the reaction [bisphenol A results in decreased expression of HMOX1 protein]] (PMID 36549428)
- Acetylcysteine inhibits the reaction [bisphenol A results in increased expression of HMOX1 mRNA] (PMID 32023790)
- bisphenol A promotes the reaction [HMOX1 protein binds to HMOX1 protein] (PMID 23360430)
- [INS protein co-treated with Dexamethasone co-treated with 1-Methyl-3-isobutylxanthine co-treated with Indomethacin co-treated with bisphenol A] results in decreased expression of HMOX1 mRNA (PMID 28628672)
- Melatonin inhibits the reaction [bisphenol A results in decreased expression of HMOX1 protein] (PMID 36549428)
- [INS protein co-treated with Dexamethasone co-treated with 1-Methyl-3-isobutylxanthine co-treated with Indomethacin co-treated with bisphenol A] results in increased expression of HMOX2 mRNA (PMID 28628672)
- bisphenol A inhibits the reaction [HNF1B protein binds to PPARG promoter] (PMID 32623698)
- HNF1B protein inhibits the reaction [bisphenol A inhibits the reaction [INS protein results in increased uptake of Glucose]] (PMID 32623698)
- HNF1B protein inhibits the reaction [bisphenol A results in increased expression of PPARG mRNA] (PMID 32623698)
- HNF1B protein inhibits the reaction [bisphenol A results in increased expression of PPARG protein] (PMID 32623698)
- PPARG protein affects the reaction [bisphenol A results in decreased expression of HNF1B mRNA] (PMID 32623698)
- [INS protein co-treated with Dexamethasone co-treated with 1-Methyl-3-isobutylxanthine co-treated with Indomethacin co-treated with bisphenol A] results in increased expression of HNMT mRNA (PMID 28628672)
- [INS protein co-treated with Dexamethasone co-treated with 1-Methyl-3-isobutylxanthine co-treated with Indomethacin co-treated with bisphenol A] results in decreased expression of HNRNPAB mRNA (PMID 28628672)
- [bisphenol A co-treated with Fulvestrant] results in decreased methylation of HNRNPC gene (PMID 31601247)
- [INS protein co-treated with Dexamethasone co-treated with 1-Methyl-3-isobutylxanthine co-treated with Indomethacin co-treated with bisphenol A] results in increased expression of HNRNPCL1 mRNA (PMID 28628672)
- [[ginger extract results in increased abundance of Oils, Volatile] which co-treated with bisphenol A] affects the expression of HNRNPH1 protein (PMID 33376534)
- [[ginger extract results in increased abundance of Oils, Volatile] which co-treated with bisphenol A] affects the expression of HNRNPH3 protein (PMID 33376534)
- [INS protein co-treated with Dexamethasone co-treated with 1-Methyl-3-isobutylxanthine co-treated with Indomethacin co-treated with bisphenol A] results in increased expression of HNRNPH3 mRNA (PMID 28628672)
- [ginger extract results in increased abundance of Oils, Volatile] inhibits the reaction [bisphenol A results in decreased expression of HNRNPL protein] (PMID 33376534)
- [INS protein co-treated with Dexamethasone co-treated with 1-Methyl-3-isobutylxanthine co-treated with Indomethacin co-treated with bisphenol A] results in increased expression of HNRNPUL2 mRNA (PMID 28628672)
- [bisphenol A co-treated with Fulvestrant] results in increased methylation of HOMEZ gene (PMID 31601247)
- [INS protein co-treated with Dexamethasone co-treated with 1-Methyl-3-isobutylxanthine co-treated with Indomethacin co-treated with bisphenol A] results in increased expression of HOMEZ mRNA (PMID 28628672)
- [bisphenol A co-treated with Fulvestrant] results in decreased methylation of HOTAIRM1 gene (PMID 31601247)
- [bisphenol A co-treated with Fulvestrant] results in increased methylation of HOXA10 gene (PMID 31601247)
- [bisphenol A co-treated with Fulvestrant] affects the methylation of HOXA3 gene (PMID 31601247)
- [bisphenol A co-treated with Fulvestrant] results in increased methylation of HOXB7 gene (PMID 31601247)
- bisphenol A inhibits the reaction [NCOR1 protein binds to HOXB9 promoter] (PMID 27182052)
- bisphenol A promotes the reaction [KMT2C protein binds to HOXB9 promoter] (PMID 27182052)
- bisphenol A promotes the reaction [POLR2A protein binds to HOXB9 promoter] (PMID 27182052)
- bisphenol A inhibits the reaction [NCOR1 protein binds to HOXC6 promoter] (PMID 25725483)
- bisphenol A promotes the reaction [KMT2C protein binds to HOXC6 promoter] (PMID 25725483)
- bisphenol A promotes the reaction [POLR2A protein binds to HOXC6 promoter] (PMID 25725483)
- [bisphenol A co-treated with Fulvestrant] results in increased methylation of HOXC9 gene (PMID 31601247)
- [INS protein co-treated with Dexamethasone co-treated with 1-Methyl-3-isobutylxanthine co-treated with Indomethacin co-treated with bisphenol A] results in decreased expression of HP mRNA (PMID 28628672)
- [bisphenol A co-treated with Fulvestrant] results in increased methylation of HPCAL1 gene (PMID 31601247)
- [bisphenol A co-treated with Fulvestrant] results in increased methylation of HPGDS gene (PMID 31601247)
- [INS protein co-treated with Dexamethasone co-treated with 1-Methyl-3-isobutylxanthine co-treated with Indomethacin co-treated with bisphenol A] results in decreased expression of HPS1 mRNA (PMID 28628672)
- [[ginger extract results in increased abundance of Oils, Volatile] which co-treated with bisphenol A] affects the expression of HPS3 protein (PMID 33376534)
- [INS protein co-treated with Dexamethasone co-treated with 1-Methyl-3-isobutylxanthine co-treated with Indomethacin co-treated with bisphenol A] results in increased expression of HPSE mRNA (PMID 28628672)
- [bisphenol A co-treated with Fulvestrant] affects the methylation of HPSE2 gene (PMID 31601247)
- [bisphenol A co-treated with Fulvestrant] results in decreased methylation of HRH1 gene (PMID 31601247)
- [bisphenol A co-treated with Fulvestrant] results in decreased methylation of HRK gene (PMID 31601247)
- [bisphenol A co-treated with Fulvestrant] results in increased methylation of HS3ST1 gene (PMID 31601247)
- [bisphenol A co-treated with Fulvestrant] results in increased methylation of HSD11B1 gene (PMID 31601247)
- Mifepristone inhibits the reaction [bisphenol A results in increased expression of HSD11B1 mRNA] (PMID 23090578)
- bisphenol A results in increased expression of and results in increased activity of HSD11B2 protein (PMID 25784278)
- 8-Bromo Cyclic Adenosine Monophosphate promotes the reaction [bisphenol A results in decreased expression of HSD17B1 mRNA] (PMID 21273127)
- Fulvestrant inhibits the reaction [bisphenol A results in increased expression of HSD17B1 mRNA] (PMID 34537452)
- Fulvestrant inhibits the reaction [bisphenol A results in increased expression of HSD17B1 protein] (PMID 34537452)
- bisphenol A inhibits the reaction [8-Bromo Cyclic Adenosine Monophosphate results in increased expression of HSD17B2 mRNA] (PMID 21273127)
- [INS protein co-treated with Dexamethasone co-treated with 1-Methyl-3-isobutylxanthine co-treated with Indomethacin co-treated with bisphenol A] results in increased expression of HSD17B6 mRNA (PMID 28628672)
- [bisphenol A co-treated with Fulvestrant] results in decreased methylation of HSD17B7 gene (PMID 31601247)
- Fulvestrant inhibits the reaction [bisphenol A results in increased expression of HSD3B1 mRNA] (PMID 34537452)
- Fulvestrant inhibits the reaction [bisphenol A results in increased expression of HSD3B1 protein] (PMID 34537452)
- Acetylcysteine inhibits the reaction [bisphenol A promotes the reaction [Selenium deficiency results in increased expression of HSP90AA1 mRNA]] (PMID 37422542)
- Acetylcysteine inhibits the reaction [bisphenol A promotes the reaction [Selenium deficiency results in increased expression of HSP90AA1 protein]] (PMID 37422542)
- bisphenol A promotes the reaction [Selenium deficiency results in increased expression of HSP90AA1 mRNA] (PMID 37422542)
- bisphenol A promotes the reaction [Selenium deficiency results in increased expression of HSP90AA1 protein] (PMID 37422542)
- [INS protein co-treated with Dexamethasone co-treated with 1-Methyl-3-isobutylxanthine co-treated with Indomethacin co-treated with bisphenol A] results in decreased expression of HSP90AA1 mRNA (PMID 28628672)
- necrostatin-1 inhibits the reaction [bisphenol A promotes the reaction [Selenium deficiency results in increased expression of HSP90AA1 mRNA]] (PMID 37422542)
- necrostatin-1 inhibits the reaction [bisphenol A promotes the reaction [Selenium deficiency results in increased expression of HSP90AA1 protein]] (PMID 37422542)
- [INS protein co-treated with Dexamethasone co-treated with 1-Methyl-3-isobutylxanthine co-treated with Indomethacin co-treated with bisphenol A] results in decreased expression of HSP90AB1 mRNA (PMID 28628672)
- [bisphenol A co-treated with Fulvestrant] results in increased methylation of HSPA12A gene (PMID 31601247)
- [INS protein co-treated with Dexamethasone co-treated with 1-Methyl-3-isobutylxanthine co-treated with Indomethacin co-treated with bisphenol A] results in increased expression of HSPA1A mRNA (PMID 28628672)
- [bisphenol A co-treated with Fulvestrant] results in decreased methylation of HSPA1B gene (PMID 31601247)
- [bisphenol A co-treated with Fulvestrant] results in increased methylation of HSPA7 gene (PMID 31601247)
- [INS protein co-treated with Dexamethasone co-treated with 1-Methyl-3-isobutylxanthine co-treated with Indomethacin co-treated with bisphenol A] results in decreased expression of HSPA9 mRNA (PMID 28628672)
- [bisphenol A co-treated with Fulvestrant] results in increased methylation of HSPB6 gene (PMID 31601247)
- Acetylcysteine inhibits the reaction [bisphenol A promotes the reaction [Selenium deficiency results in increased expression of HSPD1 mRNA]] (PMID 37422542)
- Acetylcysteine inhibits the reaction [bisphenol A promotes the reaction [Selenium deficiency results in increased expression of HSPD1 protein]] (PMID 37422542)
- bisphenol A promotes the reaction [Selenium deficiency results in increased expression of HSPD1 mRNA] (PMID 37422542)
- bisphenol A promotes the reaction [Selenium deficiency results in increased expression of HSPD1 protein] (PMID 37422542)
- necrostatin-1 inhibits the reaction [bisphenol A promotes the reaction [Selenium deficiency results in increased expression of HSPD1 mRNA]] (PMID 37422542)
- necrostatin-1 inhibits the reaction [bisphenol A promotes the reaction [Selenium deficiency results in increased expression of HSPD1 protein]] (PMID 37422542)
- [INS protein co-treated with Dexamethasone co-treated with 1-Methyl-3-isobutylxanthine co-treated with Indomethacin co-treated with bisphenol A] results in decreased expression of HSPD1P6 mRNA (PMID 28628672)
- [ginger extract results in increased abundance of Oils, Volatile] inhibits the reaction [bisphenol A results in increased expression of HSPE1 protein] (PMID 33376534)
- [bisphenol A co-treated with Fulvestrant] results in increased methylation of HSPG2 gene (PMID 31601247)
- [INS protein co-treated with Dexamethasone co-treated with 1-Methyl-3-isobutylxanthine co-treated with Indomethacin co-treated with bisphenol A] results in increased expression of HTATSF1 mRNA (PMID 28628672)
- [bisphenol A co-treated with Fulvestrant] results in decreased methylation of HTR1D gene (PMID 31601247)
- [bisphenol A co-treated with Fulvestrant] results in decreased methylation of HTR3A gene (PMID 31601247)
- [bisphenol A co-treated with Fulvestrant] results in increased methylation of HTR3B gene (PMID 31601247)
- [bisphenol A co-treated with Fulvestrant] results in decreased methylation of HTR3D gene (PMID 31601247)
- [bisphenol A co-treated with Fulvestrant] results in increased methylation of HTRA4 gene (PMID 31601247)
- [bisphenol A co-treated with Fulvestrant] results in increased methylation of HYAL3 gene (PMID 31601247)
- [INS protein co-treated with Dexamethasone co-treated with 1-Methyl-3-isobutylxanthine co-treated with Indomethacin co-treated with bisphenol A] results in decreased expression of HYCC1 mRNA (PMID 28628672)
- [bisphenol A co-treated with Fulvestrant] results in decreased methylation of HYCC2 gene (PMID 31601247)
- [bisphenol A co-treated with Fulvestrant] results in decreased methylation of IARS1 gene (PMID 31601247)
- [bisphenol A co-treated with Fulvestrant] results in increased methylation of IBA57 gene (PMID 31601247)
- [bisphenol A co-treated with Fulvestrant] results in increased methylation of ICA1 gene (PMID 31601247)
- bisphenol A inhibits the reaction [TNF protein results in increased expression of ICAM1 mRNA] (PMID 32559890)
- [bisphenol A co-treated with Fulvestrant] results in increased methylation of ICAM4 gene (PMID 31601247)
- [bisphenol A co-treated with Fulvestrant] results in decreased methylation of ICMT gene (PMID 31601247)
- [INS protein co-treated with Dexamethasone co-treated with 1-Methyl-3-isobutylxanthine co-treated with Indomethacin co-treated with bisphenol A] results in increased expression of ICOSLG mRNA (PMID 28628672)
- [bisphenol A co-treated with Fulvestrant] results in decreased methylation of IDI1 gene (PMID 31601247)
- [bisphenol A co-treated with Fulvestrant] results in increased methylation of IFFO1 gene (PMID 31601247)
- [bisphenol A co-treated with Fulvestrant] results in increased methylation of IFI44 gene (PMID 31601247)
- [bisphenol A co-treated with Fulvestrant] results in decreased methylation of IFITM1 gene (PMID 31601247)
- [INS protein co-treated with Dexamethasone co-treated with 1-Methyl-3-isobutylxanthine co-treated with Indomethacin co-treated with bisphenol A] results in increased expression of IFITM2 mRNA (PMID 28628672)
- [INS protein co-treated with Dexamethasone co-treated with 1-Methyl-3-isobutylxanthine co-treated with Indomethacin co-treated with bisphenol A] results in increased expression of IFITM3 mRNA (PMID 28628672)
- bisphenol A results in decreased expression of and results in decreased secretion of IFNG protein (PMID 29192164)
- Drugs, Chinese Herbal inhibits the reaction [bisphenol A results in increased expression of IFNG mRNA] (PMID 19415476)
- [bisphenol A co-treated with Fulvestrant] results in increased methylation of IFNGR2 gene (PMID 31601247)
- [bisphenol A co-treated with Fulvestrant] results in increased methylation of IFT140 gene (PMID 31601247)
- [INS protein co-treated with Dexamethasone co-treated with 1-Methyl-3-isobutylxanthine co-treated with Indomethacin co-treated with bisphenol A] results in increased expression of IFT20 mRNA (PMID 28628672)
- [bisphenol A co-treated with Fulvestrant] results in increased methylation of IFT52 gene (PMID 31601247)
- [INS protein co-treated with Dexamethasone co-treated with 1-Methyl-3-isobutylxanthine co-treated with Indomethacin co-treated with bisphenol A] results in increased expression of IFT70B mRNA (PMID 28628672)
- [INS protein co-treated with Dexamethasone co-treated with 1-Methyl-3-isobutylxanthine co-treated with Indomethacin co-treated with bisphenol A] results in increased expression of IFT74 mRNA (PMID 28628672)
- [bisphenol A co-treated with Fulvestrant] affects the methylation of IGBP1 gene (PMID 31601247)
- [Endocrine Disruptors results in increased abundance of bisphenol A] which results in increased secretion of IGES protein (PMID 32909835)
- [bisphenol A co-treated with Fulvestrant] results in increased methylation of IGF1 gene (PMID 31601247)
- [bisphenol A results in decreased expression of MIR27B] which results in increased expression of IGF1 mRNA (PMID 30690568)
- IGF1 protein affects the reaction [bisphenol A results in decreased expression of IGF1 protein] (PMID 27271280)
- IGF1 protein affects the reaction [bisphenol A results in decreased expression of NES protein] (PMID 27271280)
- IGF1 protein inhibits the reaction [bisphenol A results in decreased expression of MSI1 mRNA] (PMID 27271280)
- IGF1 protein inhibits the reaction [bisphenol A results in decreased expression of NES mRNA] (PMID 27271280)
- IGF1 protein inhibits the reaction [bisphenol A results in decreased expression of SOX1 mRNA] (PMID 27271280)
- IGF1 protein inhibits the reaction [bisphenol A results in decreased expression of TH mRNA] (PMID 27271280)
- IGF1 protein inhibits the reaction [bisphenol A results in decreased expression of TH protein] (PMID 27271280)
- IGF1 protein inhibits the reaction [bisphenol A results in decreased expression of TUBB3 mRNA] (PMID 27271280)
- IGF1 protein inhibits the reaction [bisphenol A results in decreased expression of TUBB3 protein] (PMID 27271280)
- [bisphenol A co-treated with Fulvestrant] results in decreased methylation of IGF1R gene (PMID 31601247)
- [Estradiol co-treated with bisphenol A] results in increased expression of IGF1R mRNA (PMID 29783106)
- Fulvestrant inhibits the reaction [bisphenol A results in increased expression of IGF1R mRNA] (PMID 23810794)
- Genistein inhibits the reaction [bisphenol A results in increased expression of IGF1R mRNA] (PMID 23933164)
- [naringenin co-treated with bisphenol A] results in increased expression of IGF1R mRNA (PMID 36235125)
- [naringenin metabolite co-treated with bisphenol A] results in increased expression of IGF1R mRNA (PMID 36235125)
- Resveratrol inhibits the reaction [bisphenol A results in increased expression of IGF1R mRNA] (PMID 23810794)
- [bisphenol A co-treated with Fulvestrant] results in increased methylation of IGF2 gene (PMID 31601247)
- [ginger extract results in increased abundance of Oils, Volatile] inhibits the reaction [bisphenol A results in decreased expression of IGF2 protein] (PMID 33376534)
- [INS protein co-treated with Dexamethasone co-treated with 1-Methyl-3-isobutylxanthine co-treated with Indomethacin co-treated with bisphenol A] results in increased expression of IGF2 mRNA (PMID 28628672)
- [bisphenol A co-treated with Fulvestrant] results in decreased methylation of IGF2BP2 gene (PMID 31601247)
- [bisphenol A co-treated with Fulvestrant] results in decreased methylation of IGF2BP3 gene (PMID 31601247)
- [INS protein co-treated with Dexamethasone co-treated with 1-Methyl-3-isobutylxanthine co-treated with Indomethacin co-treated with bisphenol A] results in decreased expression of IGF2BP3 mRNA (PMID 28628672)
- [Progesterone co-treated with bisphenol A] results in increased expression of IGFBP1 mRNA (PMID 26604029)
- [Endocrine Disruptors results in increased abundance of bisphenol A] which results in increased secretion of IGHE protein (PMID 32909835)
- [INS protein co-treated with Dexamethasone co-treated with 1-Methyl-3-isobutylxanthine co-treated with Indomethacin co-treated with bisphenol A] results in decreased expression of IGIP mRNA (PMID 28628672)
- [INS protein co-treated with Dexamethasone co-treated with 1-Methyl-3-isobutylxanthine co-treated with Indomethacin co-treated with bisphenol A] results in decreased expression of IGLL3P mRNA (PMID 28628672)
- [bisphenol A co-treated with Fulvestrant] results in decreased methylation of IGLL5 gene (PMID 31601247)
- [bisphenol A co-treated with Fulvestrant] results in decreased methylation of IGSF1 gene (PMID 31601247)
- [INS protein co-treated with Dexamethasone co-treated with 1-Methyl-3-isobutylxanthine co-treated with Indomethacin co-treated with bisphenol A] results in increased expression of IGSF10 mRNA (PMID 28628672)
- [bisphenol A co-treated with Fulvestrant] results in increased methylation of IGSF11 gene (PMID 31601247)
- [bisphenol A co-treated with Fulvestrant] results in increased methylation of IGSF21 gene (PMID 31601247)
- [bisphenol A co-treated with Fulvestrant] results in increased methylation of IGSF6 gene (PMID 31601247)
- [bisphenol A co-treated with Fulvestrant] results in decreased methylation of IHO1 gene (PMID 31601247)
- [INS protein co-treated with Dexamethasone co-treated with 1-Methyl-3-isobutylxanthine co-treated with Indomethacin co-treated with bisphenol A] results in increased expression of IK mRNA (PMID 28628672)
- Curcumin inhibits the reaction [bisphenol A results in increased expression of IKBKB protein modified form] (PMID 29793316)
- [bisphenol A co-treated with Fulvestrant] affects the methylation of IKZF2 gene (PMID 31601247)
- [bisphenol A co-treated with Fulvestrant] results in decreased methylation of IKZF3 gene (PMID 31601247)
- bisphenol A affects the reaction [[Ionomycin co-treated with Tetradecanoylphorbol Acetate] results in increased secretion of IL10 protein] (PMID 29777833)
- [bisphenol A co-treated with Tetradecanoylphorbol Acetate] results in decreased expression of IL10 mRNA (PMID 25128825)
- [bisphenol A co-treated with Tetradecanoylphorbol Acetate] results in decreased expression of IL10 protein (PMID 25128825)
- Fulvestrant inhibits the reaction [[bisphenol A co-treated with Tetradecanoylphorbol Acetate] results in decreased expression of IL10 protein] (PMID 25128825)
- [INS protein co-treated with Dexamethasone co-treated with 1-Methyl-3-isobutylxanthine co-treated with Indomethacin co-treated with bisphenol A] results in increased expression of IL10RB mRNA (PMID 28628672)
- [INS protein co-treated with Dexamethasone co-treated with 1-Methyl-3-isobutylxanthine co-treated with Indomethacin co-treated with bisphenol A] results in increased expression of IL11RA mRNA (PMID 28628672)
- [bisphenol A co-treated with Fulvestrant] affects the methylation of IL13RA1 gene (PMID 31601247)
- [INS protein co-treated with Dexamethasone co-treated with 1-Methyl-3-isobutylxanthine co-treated with Indomethacin co-treated with bisphenol A] results in decreased expression of IL13RA2 mRNA (PMID 28628672)
- [INS protein co-treated with Dexamethasone co-treated with 1-Methyl-3-isobutylxanthine co-treated with Indomethacin co-treated with bisphenol A] results in increased expression of IL17RC mRNA (PMID 28628672)
- [bisphenol A co-treated with Fulvestrant] results in increased methylation of IL17RD gene (PMID 31601247)
- Fulvestrant inhibits the reaction [bisphenol A affects the expression of IL18 mRNA] (PMID 35439536)
- Acetylcysteine inhibits the reaction [bisphenol A promotes the reaction [Selenium deficiency results in increased expression of IL1B mRNA]] (PMID 37422542)
- Acetylcysteine inhibits the reaction [bisphenol A promotes the reaction [Selenium deficiency results in increased expression of IL1B protein]] (PMID 37422542)
- benzyloxycarbonyltyrosyl-valyl-alanyl-aspartic acid fluoromethyl ketone inhibits the reaction [bisphenol A affects the expression of IL1B mRNA] (PMID 35439536)
- [bisphenol A co-treated with Fulvestrant] results in increased methylation of IL1B gene (PMID 31601247)
- bisphenol A inhibits the reaction [Estradiol inhibits the reaction [IL1B protein results in increased expression of MMP1 protein]] (PMID 20600708)
- bisphenol A inhibits the reaction [Estradiol inhibits the reaction [IL1B protein results in increased phosphorylation of RELA protein]] (PMID 20600708)
